Regulated entity: SOX4
Type: protein
Organism: Homo sapiens
Identifier: Q06945
Protein name: Transcription factor SOX-4

Curated causal relations that act on it:
- IL5RA (Interleukin-5 receptor subunit alpha) up-regulates the activity of SOX4 by binding.
  Evidence (PMID 11498591; Mus musculus, pro-B-lymphocyte): Sox4 activation by IL-5R_ appears to be direct, with syntenin functioning as an adaptor molecule. Syntenin mediates IL-5–induced Sox4 activation.
- SDCBP (Syntenin-1) up-regulates the activity of SOX4 by binding.
  Evidence (PMID 11498591; Mus musculus, pro-B-lymphocyte): Sox4 activation by IL-5R_ appears to be direct, with syntenin functioning as an adaptor molecule. Syntenin mediates IL-5–induced Sox4 activation.
- FOXC1 (Forkhead box protein C1) increases the expression of SOX4 by transcriptional regulation (indirect).
  Evidence (PMID 31650548): Therefore, FOXC1 is strongly suggested as a pro-metastatic gene in CRC by transcriptionally activating MMP10, SOX4 and SOX15
- miRNA-214-5p (microRNA) destabilizes SOX4 by post transcriptional regulation.
  Evidence (PMID 34863188; Homo sapiens, HEK-293T cell): MiRNA-214-5p inhibits prostate cancer cell proliferation by targeting SOX4
- CEBPA (CCAAT/enhancer-binding protein alpha) down-regulates SOX4 by transcriptional regulation.
  Evidence (PMID 24183681; Homo sapiens): In summary, our data demonstrate that C/EBPα negatively regulates Sox4 transcription via direct DNA-binding.